NRAS mutant melanoma: biological behavior and future strategies for therapeutic management
NRAS mutant melanoma: biological behavior and future strategies for therapeutic management. Inna V. Fedorenko, et al. Oncogene. ;32(25):3009-3018. PMC3978385, F4

A. Typically, NRAS mutant melanomas rely on CRAF-mediated MAPK activation, with BRAF locked into an inactive conformation. B. BRAF inhibitors relieve the auto-inhibition of BRAF leading to its recruitment to the plasma membrane. This then leads to the dimerization of BRAF and CRAF leading to enhanced MAPK pathway signaling and proliferation.

Text mining of the figure suggests these Homo sapiens genes: MAP2K1, HRAS, NRAS, RAF1, KRAS, MAPK3, BRAF, MAPK1, MAP2K2
